2-Aminoadipyl-LYS2 (cpd36532) in ModelSEED biochemistry

formula C20H35N4O11PR2S, charge 0; SMILES *[NH2+][C@@H](COP(=O)([O-])OCC(C)(C)[C@@H](O)C(=O)NCCC(=O)NCCSC(=O)CCC[C@H]([NH3+])C(=O)[O-])C(*)=O

Synonyms: O-(S-L-2-aminoadipylpantetheine-4'-phosphoryl)-L-serine residue; an L-2-aminoadipyl-[LYS2 L-2-aminoadipyl-carrier-protein]

MetaCyc 2-Aminoadipyl-LYS2; ChEBI 87131

Formed in:
- ATP + L-2-Aminoadipate + ACP <=> PPi + AMP + 2-Aminoadipyl-LYS2 (rxn42523)
- NADP + Allysine + ACP <=> NADPH + H+ + 2-Aminoadipyl-LYS2 (rxn44281)